GHRHR-SCTR complex
Homo sapiens, CORUM

Functions: G protein-coupled receptor signaling pathway
Cell line: COS cells
Purification: bioluminescence resonance energy transfer
Reference: PMID 18401761

Subunits (2):
- GHRHR (growth hormone releasing hormone receptor): Growth hormone-releasing hormone receptor
- SCTR (secretin receptor): Secretin receptor
